ethylene biosynthesis I (plants) in Acinetobacter baylyi ADP1
Subsystem of OptFlux repository model iAbaylyiV4, a genome-scale metabolic model of Acinetobacter baylyi ADP1. It holds 1 reaction and 1 gene.
The model file names no subsystems; reactions are grouped by the subsystem or pathway that their identifiers have in BiGG, VMH, KEGG or MetaCyc, so a group may be only a fragment of its pathway.

reaction | equation | compartment | EC | gene rule | PMID
methionine adenosyltransferase | l-methionine + h2o + atp -> phosphate + s-adenosyl-l-methionine + pyrophosphate | cytosol | - | metK | -